# trxC

Organism: Escherichia coli K-12 MG1655
Source: RegulonDB 14.5
Location: 2718735-2719154, forward strand
Promoter sequences: the transcription start is the capital letter

Genes in order:
1. trxC (b2582): thioredoxin 2

Transcription units:
- trxC, from promoter trxCp (sigma70), start -60 from trxC, sequence atcatacctattgaataaaacagattgttgtctggaacaatgtccccgataatatgtaacAtattagaaacataccggcgt; activated by OxyR. Weak evidence, PMID 31421411.
